Relations of Homo sapiens MKNK1 in HumanCyc, through Pathway Commons
Pathway Commons derived these pairs by rule from the database's reactions. Any PMIDs belong to those reactions, and may not test the pair.

MKNK1 catalyses a step that follows the step catalysed by OGA [PMID 11788610].